Mcm9 (MGI:MGI:1918817)
Organism: Mus musculus
Type: Gene Ontology causal activity model

Annotated activities:
- Mcm9 has protein binding; input Eef1a1 [physical interaction: PMID 21689717]